Relations of Homo sapiens SPATA13 in Comparative Toxicogenomics Database, through Pathway Commons
This database curates links between chemicals and genes. Its gene-to-gene pairs are inferred by rule, often only because both genes are linked to the same chemical, so the cited papers may not show a direct effect.

SPATA13 has its expression controlled by INS [PMID 28628672]; NOG [PMID 27188386]; TGFB1 [PMID 30165855].
SPATA13 has its state changed by ADIPOQ [PMID 17962382, 19081562]; AKR1C3 [PMID 17962382, 19010312, 20036328]; BMP15 [PMID 17962382, 22366471]; BMP2 [PMID 17962382, 23313114]; CGA [PMID 17962382, 19501113, 20378682, 22451503]; CGB3 [PMID 8263139, 17962382, 18191855, 19368227, 20130263, 22429990 and 2 more]; CGB5 [PMID 8263139, 17962382, 18191855, 19368227, 20130263, 22429990 and 2 more]; CGB8 [PMID 8263139, 17962382, 18191855, 19368227, 20130263, 22429990 and 2 more]; COMT [PMID 15288375, 17962382]; CYP19A1 [PMID 9435150, 16024248, 16030167, 16054388, 16569475, 17962382 and 4 more]; CYP1A1 [PMID 17962382, 31374317]; CYP2C19 [PMID 9714305, 17962382]; ESR1 [PMID 16061840, 17962382]; ESRRA [PMID 17962382, 20351196]; FGF8 [PMID 17962382]; FGF9 [PMID 17962382, 22798350]; FSHB [PMID 8263139, 17028438, 17962382, 18535249, 19081562, 19501113 and 12 more]; GDF9 [PMID 17962382, 22366471]; HSD17B1 [PMID 16054388, 17962382, 18855374]; HSD17B12 [PMID 16166196, 17280614, 17641292, 17962382]; HSD17B2 [PMID 16054388, 17962382]; HSD17B4 [PMID 16054388, 17962382]; HSD17B7 [PMID 16054388, 17962382]; IGF1 [PMID 17656051, 17962382, 19081562, 21239528, 21315524, 22798350 and 2 more]; IGF2 [PMID 17962382, 24055520].
SPATA13 has its state changed by LHB [PMID 8263139, 17962382, 19394185, 23433069]; NAMPT [PMID 17962382, 23315983]; PRL [PMID 2943108, 12650681, 17962382]; SULT1E1 [PMID 17962382]; TGFB1 [PMID 17962382, 18635743]; TNF [PMID 16030167, 17962382].
SPATA13 is affected by 17beta-estradiol [PMID 17962382, 23019147, 30165855, 31614463]; 17beta-hydroxy-5alpha-androstan-3-one [PMID 29581250]; 3-isobutyl-1-methyl-7H-xanthine [PMID 28628672]; 4,4'-sulfonyldiphenol [PMID 28628672]; Aflatoxin B2 alpha [PMID 30157460]; Arsenic Trioxide [PMID 20458559]; FR900359 [PMID 37730182]; acrylamide [PMID 32763439]; aflatoxin B1 [PMID 27153756, 30157460]; all-trans-retinoic acid [PMID 21934132]; aristolochic acid A [PMID 33212167]; benzo[a]pyrene [PMID 27901495, 30157460]; benzo[a]pyrene diol epoxide I [PMID 19150397]; benzo[e]pyrene [PMID 30157460]; bis(2-ethylhexyl) phthalate [PMID 31163220]; bisphenol A [PMID 31601247]; cisplatin [PMID 27392435, 27594783]; copper(II) sulfate [PMID 19549813]; cyclosporin A [PMID 25562108]; dexamethasone [PMID 28628672]; dicrotophos [PMID 28302478]; dorsomorphin [PMID 27188386]; doxorubicin [PMID 29803840]; formaldehyde [PMID 27664576]; fulvestrant [PMID 31601247].
SPATA13 is affected by gold molecular entity [PMID 34973136]; hydroquinone O-beta-D-glucopyranoside [PMID 17103032]; indometacin [PMID 28628672]; methapyrilene [PMID 30157460]; raloxifene hydrochloride [PMID 17962382]; silicon dioxide [PMID 25895662]; sodium arsenite [PMID 29301061, 29361514]; sunitinib [PMID 31533062]; tamoxifen [PMID 17962382]; trichostatin A [PMID 24935251]; triclosan [PMID 34523531]; valproic acid [PMID 23179753, 24383497, 26272509, 27188386, 28001369, 29154799].
SPATA13 is in a complex with ESR1; NCOA3.